Organism: Yersinia pseudotuberculosis serotype I (strain IP32953)

Sub-pathway: D-xylulose 5-phosphate from L-arabinose (bacterial route)
Step 1 of 3: L-arabinose isomerase, gene araA (YPTB2172), UniProt Q66AF8, EC 5.3.1.4
  beta-L-arabinopyranose = L-ribulose [RHEA:14821]
  Cofactors: Mn(2+)
  Evidence for the pathway: by sequence model
Step 2 of 3: Ribulokinase, gene araB (YPTB2173), UniProt Q66AF7, EC 2.7.1.16
  D-ribulose + ATP = D-ribulose 5-phosphate + ADP + H(+) [RHEA:17601]
  L-ribulose + ATP = L-ribulose 5-phosphate + ADP + H(+) [RHEA:22072]
  Evidence for the pathway: by sequence model

Pathway: L-arabinose degradation via L-ribulose (carbohydrate degradation) in Yersinia pseudotuberculosis serotype I (strain IP32953).
